# 7,4'-Dihydroxyflavan
KEGG compound C09641

Properties
- Formula: C15H14O3
- Exact mass: 242.0943
- Mol weight: 242.27

Classification
- Lipids > PK  Polyketides > PK12 Flavonoids > PK1202 Flavans, Flavanols and Leucoanthocyanidins
- Phytochemical compounds > Flavonoids > Flavonoids > Flavans

Cross-references
- CAS: 494-48-4
- PubChem: 11831
- LIPIDMAPS: LMPK12020233
- KNApSAcK: C00000950 C00045487
- NIKKAJI: J1.962.226F
